MetaCyc pathway: 2-methylcitrate cycle I

5 reactions in ModelSEED biochemistry, ordered through shared intermediates.

1. rxn00289 | (2S,3R)-3-hydroxybutane-1,2,3-tricarboxylate pyruvate-lyase (succinate-forming) | Methylisocitrate <=> Pyruvate + Succinate | EC 4.1.3.30; dG'0 5.0 +/- 1.3 kcal/mol (Group contribution)
2. rxn00674 | Propanoate:CoA ligase (AMP-forming) | ATP + CoA + Propionate <=> PPi + AMP + Propionyl-CoA | EC 6.2.1.1, 6.2.1.17; dG'0 -0.1 +/- 0.0 kcal/mol (openTECR)
3. rxn17392 | 2-methylcitrate synthase | H2O + Oxaloacetate + Propionyl-CoA <=> CoA + H+ + (2S,3S)-2-hydroxybutane-1,2,3-tricarboxylate | EC 2.3.3.5
4. rxn17391 | 2-hydroxybutane-1,2,3-tricarboxylate hydro-lyase | (2S,3S)-2-hydroxybutane-1,2,3-tricarboxylate <=> H2O + cis-2-Methylaconitate | EC 4.2.1.79; dG'0 0.8 +/- 0.7 kcal/mol (eQuilibrator)
5. rxn03061 | (2S,3R)-3-Hydroxybutane-1,2,3-tricarboxylate hydro-lyase | Methylisocitrate <=> H2O + cis-2-Methylaconitate | EC 4.2.1.99; dG'0 0.8 +/- 0.7 kcal/mol (eQuilibrator)

Classes: 2-Methylcitrate Cycle; Propanoate Degradation; Carboxylate Degradation; Degradation/Utilization/Assimilation